PAICS (Homo sapiens): relations recorded in Recon X
Pathway Commons derived these pairs by rule from the database's reactions. Any PMIDs belong to those reactions, and may not test the pair.

PAICS catalyses a step that follows the step catalysed by ACY3 [PMID 2253271, 8252036]; CAD [PMID 2565865, 8619816]; GOT1 [PMID 2225456, 2253271, 6930651, 7460273]; HACD1 [PMID 8602861, 8661012, 10395894, 10721716, 15489334]; HACD2 [PMID 8602861, 8661012, 10395894, 10721716, 15489334]; OGDH [PMID 4084560]; OGDHL [PMID 4084560]; SLC1A1 [PMID 2253271, 14530974]; SLC1A2 [PMID 2253271, 14530974]; SLC1A4 [PMID 11824937, 14502423]; SLC1A6 [PMID 2253271, 14530974]; SLC1A7 [PMID 14530974]; SLC25A12 [PMID 2183217, 10369257, 10642534, 11566871, 12602510, 14598172 and 6 more]; SLC25A13 [PMID 2183217, 10369257, 10642534, 11566871, 12602510, 14598172 and 6 more]; SLC25A20 [PMID 10823827].
PAICS catalyses a step that precedes the step catalysed by ADSL [PMID 1302001, 2004782, 2183217, 2253271, 8366112, 10958654 and 3 more]; ADSS2 [PMID 1592113]; ASNS [PMID 2564390, 2886907]; CAD [PMID 2565865, 8619816]; GAD1; GOT1 [PMID 2225456, 6930651]; OGDH [PMID 4084560]; OGDHL [PMID 4084560]; SLC25A12 [PMID 14598172]; SLC25A13 [PMID 14598172].
PAICS controls consumption of 5-amino-1-(5-phosphonato-D-ribosyl)imidazol-3-ium; 5-amino-1-(5-phosphonato-D-ribosyl)imidazole-4-carboxylate [PMID 2253271]; L-aspartate(1-) [PMID 2183217, 2253271, 17224163, 18388293]; SAICAR(4-).
PAICS controls production of 5-amino-1-(5-phosphonato-D-ribosyl)imidazol-3-ium; 5-amino-1-(5-phosphonato-D-ribosyl)imidazole-4-carboxylate [PMID 2253271]; L-aspartate(1-); SAICAR(4-) [PMID 2183217, 2253271, 17224163, 18388293].